Organism: Serratia proteamaculans (strain 568)

Sub-pathway: AMP from ADP
Step 1 of 1: Adenylate kinase, gene adk (Spro_1139), UniProt A8GAV3, EC 2.7.4.3
  AMP + ATP = 2 ADP [RHEA:12973]
  Location: Cytoplasm
  Function: Catalyzes the reversible transfer of the terminal phosphate group between ATP and AMP. Plays an important role in cellular energy homeostasis and in adenine nucleotide metabolism.
  Evidence for the pathway: by sequence model

Sub-pathway: AMP from adenine
Step 1 of 1: Adenine phosphoribosyltransferase, gene apt (Spro_1134), UniProt A8GAU8, EC 2.4.2.7
  AMP + diphosphate = 5-phospho-alpha-D-ribose 1-diphosphate + adenine [RHEA:16609]
  Location: Cytoplasm
  Function: Catalyzes a salvage reaction resulting in the formation of AMP, that is energically less costly than de novo synthesis.
  Evidence for the pathway: by sequence model

Pathway: AMP biosynthesis via salvage pathway (purine metabolism) in Serratia proteamaculans (strain 568).
